Complex: LSM1-7-PAT1 complex, variant LSM1A-LSM3B-LSM6A-PAT1
Organism: Arabidopsis thaliana
Complex Portal accession: CPX-1346
Assembly: Heterooctamer

A cytoplasmic complex essential for P-body formation and deadenylation-dependent decapping of mRNA thereby regulating mRNA decay and subsequent degradation by the 5-to-3-prime pathway. Loss of LMS1 subunits leads to a range of severe developmental abnormalities.

Properties: Based on data from mammalian and yeast orthologues the LSM1-7 ring forms first and subsequently binds Pat1 and the relevant mRNA. Arabidopsis has 2 loci for LSM1, LSM3 & LSM6 each and 3 for PAT1 resulting in a large range of variants.

Gene Ontology: P-body (GO:0000932); mRNA binding (GO:0003729); deadenylation-dependent decapping of nuclear-transcribed mRNA (GO:0000290); Lsm1-7-Pat1 complex (GO:1990726)

Components:
1. LSM4 (Sm-like protein LSM4, UniProt F4K4E3), 1 copy
2. PAT1 (Protein PAT1 homolog, UniProt Q0WPK4), 1 copy
3. LSM2 (Sm-like protein LSM2, UniProt Q1H595), 1 copy
4. LSM1A (Sm-like protein LSM1A, UniProt Q945P8), 1 copy
5. LSM3B (Sm-like protein LSM3B, UniProt Q9C6K5), 1 copy
6. LSM5 (Sm-like protein LSM5, UniProt Q9FKB0), 1 copy
7. LSM6A (Sm-like protein LSM6A, UniProt Q9M1Z3), 1 copy
8. LSM7 (Sm-like protein LSM7, UniProt Q9SI54), 1 copy

Evidence: biological system reconstruction evidence based on inference from background scientific knowledge used in manual assertion (ECO:0005547)
References: PMID 25603932, PMID 23221597, PMID 23620288